Serine/threonine-protein kinase NLK (NLK, UniProt Q9UBE8)

Organism: Homo sapiens
EC: 2.7.11.24

Reactions it takes part in:
MAP3K7+TAB1 complex + p => Serine/threonine-protein kinase NLK
Serine/threonine-protein kinase NLK + p => CTBP1+CREBBP+HNF1A+TLE1 complex

Function:
Role in cell fate determination, required for differentiation of bone marrow stromal cells. Acts downstream of MAP3K7 and HIPK2 to negatively regulate the canonical Wnt/beta- catenin signaling pathway and the phosphorylation and destruction of the MYB transcription factor. May suppress a wide range of transcription factors by phosphorylation of the coactivator, CREBBP. Involved in TGFbeta-mediated mesoderm induction, acting downstream of MAP3K7/TAK1 to phosphorylate STAT3